MNXR126289: abieta-7,13-dien-18-ol hydroxylase

Reaction: H(+) (MNXM1) + O2 (MNXM735438) + isopimara-7,15-dienol (MNXM738434) + NADPH (MNXM738702) = NADP(+) (MNXM5) + isopimara-7,15-dienal (MNXM734844) + 2 H2O (WATER)
Mass and charge balanced.
Compounds:
- H(+) (MNXM1; mnx:PROTON), H, charge 1, SMILES [H+]
- O2 (MNXM735438; chebi:15379), O2, charge 0, SMILES O=O
- isopimara-7,15-dienol (MNXM738434; chebi:52484), C20H32O, charge 0, SMILES C=C[C@@]1(C)CC[C@H]2C(=CC[C@H]3[C@](C)(CO)CCC[C@]23C)C1
- NADPH (MNXM738702; chebi:57783), C21H26N7O17P3, charge -4, SMILES NC(=O)C1=CN([C@@H]2O[C@H](COP(=O)([O-])OP(=O)([O-])OC[C@H]3O[C@@H](N4C=NC5=C4N=CN=C5N)[C@H](OP(=O)([O-])[O-])[C@@H]3O)[C@@H](O)[C@H]2O)C=CC1
- NADP(+) (MNXM5; chebi:58349), C21H25N7O17P3, charge -3, SMILES NC(=O)C1=CC=C[N+]([C@@H]2O[C@H](COP(=O)([O-])OP(=O)([O-])OC[C@H]3O[C@@H](N4C=NC5=C4N=CN=C5N)[C@H](OP(=O)([O-])[O-])[C@@H]3O)[C@@H](O)[C@H]2O)=C1
- isopimara-7,15-dienal (MNXM734844; chebi:52485), C20H30O, charge 0, SMILES C=C[C@@]1(C)CC[C@H]2C(=CC[C@@H]3[C@]2(C)CCC[C@@]3(C)C=O)C1
- H2O (WATER; mnx:WATER), H2O, charge 0, SMILES [H]O[H]
EC numbers: 1.14.14.145 (abieta-7,13-dien-18-ol hydroxylase)

The same reaction in each source database:
- Rhea 26253: isopimara-7,15-dienol + NADPH + O2 + H(+) = isopimara-7,15-dienal + NADP(+) + 2 H2O
- SABIO-RK 12874: H+ + NADPH + O2 + Isopimara-7,15-dienol = 2 H2O + NADP+ + Isopimara-7,15-dienal
